SynGO synapse annotation of Sipa1l1
Organism: Rattus norvegicus
Type: Gene Ontology causal activity model
Rationale: Fig. 5E-G and Fig 7. Overexpression of SIPA1L1/SPAR promotes the growth of postsynaptic compartment and enlargement of dendritic spines. Literal: "Using GFP expressed from a separate cotransfected plasmid to outline dendrites and spines, we measured the length of spines from the base of the neck to the furthest point on the spine head, and the maximal width of the spine head perpendicular to the long axis of the spine neck (see Figures 7D and 7H) . The mean width of spine heads increased in SPAR neurons (0.86 ± 0.09 μm for SPAR neurons, versus 0.67 ± 0.09 μm for GFP neurons, p < 0.001). The maximum observed spine head width increased ~50%, from 1.5 μm in GFP control neurons to 2.3 μm in SPAR neurons. Due to limitations of the "GFP fill" approach and confocal microscopy, our measurements are not necessarily accurate in an absolute quantitative sense, but are valid for comparing relative dimensions between groups of neurons. A frequency distribution plot of spine head widths revealed that a substantial proportion of spines in SPAR neurons were similar to control (peak between 0.4 and 0.6 μm) (Figure 7J); however, SPAR overexpression induced an additional major peak at 0.8-1.0 μm (Figure 7J; see also cumulative distribution, Figure 7K). A comparison of representative spines at the 95th, 50th, 5th, and 1st percentiles (in order of increasing head size) illustrates the more pronounced difference between SPAR spines and control spines at the upper end of the distribution (Figures 7A-7H). SPAR had no significant effect on the mean length of spines (Figure 7L; 1.41 ± 0.12 μm for SPAR, versus 1.49 ± 0.23 μm for GFP, p = 0.40). Nevertheless, the spines with the largest heads in SPAR transfected neurons were often longer than average, but this effect could be attributed to the increase in head diameter." "The enlarged spine heads in SPAR neurons appeared to be postsynaptic compartments in the sense that they contained PSD-95 (Figure 5E) and were apposed to the presynaptic marker synaptophysin (Figure 5F). Indeed, the SPAR-enlarged spines showed more intense staining for PSD-95 (Figure 5E2, arrow) compared to spines of untransfected cells (Figure 5E2, arrowhead). Moreover, not only did the enlarged spines contact synaptophysin clusters (Figure 5F), the majority (64%) of spines of >1 μm width were apposed to more than one synaptophysin cluster (Figure 5F3, arrows, and data not shown). We found an approximately linear correlation between spine width and number of associated synaptophysin puncta in SPAR-transfected neurons (Figure 7I). In control GFP neurons, less than 2% of spines were apposed to more than a single synaptophysin punctum; these spines were at the upper end of the size distribution for GFP neurons (Figure 7I). These observations suggest that, along with spine head enlargement, SPAR promotes the growth of postsynaptic specializations and possibly the formation of multiple synapses on individual dendritic spines." Fig. 8, overexpression of SIPA1L1/SPAR Effect of SPAR strongly modify dendritic spine shape in cultured hippocampal neurons. Literal: "In SPAR-transfected neurons, however, a substantial proportion of spines, particularly larger spines, were highly irregular in shape (compare Figure 8A with Figure 8F; quantified in Figure 8N). The irregularity of spine shape in SPAR neurons was of two major types: "thorny" spines with sharp projections or outgrowths (Figures 8G-8I), and "multilobed" spines which appeared to have multiple "heads" fused together atop a single neck (Figures 8J-8L). We also measured the maximal crosssectional area of spines by tracing the outlines of the heads using z-series stacks of confocal images, which confirmed that the SPAR neurons possessed larger spines than GFP neurons in terms of spine head area (Figure 8O). The degree of irregularity of spine heads was quantified by the circularity index: the lower the index, the more complex the shape, with a maximal value of 1 for a perfect circle (see Experimental Procedures, and Amaral and Dent, 1981). Plotting area against the circularity index confirmed that spines from SPAR neurons were more complex than those from GFP neurons and established that irregularity was correlated with increased spine head area (Figure 8O). The percentage of branched spines (spines that have two heads and two necks that merge into a single neck at the base; e.g., Figures 8E and 8F) was similar in SPAR and GFP neurons (Figure 8N). Furthermore, SPAR neurons developed slightly fewer spines than control (Figure 8P), making it unlikely that SPAR promotes spine formation." 7/11/2017 Pim - Fig.3: SPAR Reorganizes F-Actin in Heterologous Cells - Fig.4: SPAR Recruits PSD-95 to F-Actin. Experimental description: Cultured hippocampal neurons were used to study the function of SIPA1L1/SPAR in regulating dendritic spine morphology. Literal from M&M: "Neuronal Culture, Transfection, and Immunostaining For spine morphology studies, hippocampal primary neuronal cultures prepared from embryonic day (E) 18-19 rat embryos were plated at high density (~750 cells mm-2) (Sala et al., 2000)." 7/11/2017 Pim - Overexpressed protein is of rat species: "Complete SPAR cDNA was obtained by PCR from a rat brain Marathon library using specific primers (GenBank accession #AF026504)."

Annotated activities:
1. activity of Sipa1l1 [cell-based assay, confocal microscopy, over expression analysis: PMID 11502259]
   part of: postsynaptic actin cytoskeleton organization (occurs in glutamatergic synapse (part of hippocampal formation)) [PMID 11502259]

Gene products: Sipa1l1